L-leucine biosynthesis in Brucella suis biovar 1 (strain 1330)

Class: Amino-acid biosynthesis

Sub-pathway: L-leucine from 3-methyl-2-oxobutanoate
Step 1 of 4: 2-isopropylmalate synthase, gene leuA (BR1566), UniProt Q8FZC4, EC 2.3.3.13
  3-methyl-2-oxobutanoate + acetyl-CoA + H2O = (2S)-2-isopropylmalate + CoA + H(+) [RHEA:21524]
  Cofactors: Mg(2+)
  Location: Cytoplasm
  Function: Catalyzes the condensation of the acetyl group of acetyl-CoA with 3-methyl-2-oxobutanoate (2-ketoisovalerate) to form 3-carboxy-3-hydroxy-4-methylpentanoate (2-isopropylmalate).
  Evidence for the pathway: by sequence model
Step 2 of 4: 3-isopropylmalate dehydratase large subunit, gene leuC (BR1906), UniProt Q8FYG9, EC 4.2.1.33
  (2R,3S)-3-isopropylmalate = (2S)-2-isopropylmalate [RHEA:32287]
  Cofactors: [4Fe-4S] cluster
  Function: Catalyzes the isomerization between 2-isopropylmalate and 3-isopropylmalate, via the formation of 2-isopropylmaleate.
  Evidence for the pathway: by sequence model
Step 2 of 4: 3-isopropylmalate dehydratase small subunit, gene leuD (BRA0883), UniProt P65276, EC 4.2.1.33
  (2R,3S)-3-isopropylmalate = (2S)-2-isopropylmalate [RHEA:32287]
  Function: Catalyzes the isomerization between 2-isopropylmalate and 3-isopropylmalate, via the formation of 2-isopropylmaleate.
  Evidence for the pathway: by sequence model
Step 3 of 4: 3-isopropylmalate dehydrogenase, gene leuB (BRA0890), UniProt Q8FVF3, EC 1.1.1.85
  (2R,3S)-3-isopropylmalate + NAD(+) = 4-methyl-2-oxopentanoate + CO2 + NADH [RHEA:32271]
  Cofactors: Mg(2+), Mn(2+)
  Location: Cytoplasm
  Evidence for the pathway: by sequence model
